TNFRSF11B: pathway-derived functional interactions
Reactome functional interaction network. Organism: Homo sapiens.

- TNFRSF11B is acted on by [expression control] HOXC8, PPARG, SMAD1.
- TNFRSF11B is functionally linked, without direction, to [same complex, shared input] TNFSF11.